13-Dihydrocarminomycin (cpd09183) in ModelSEED biochemistry

formula C26H30NO10, charge 1, mass 516.0; SMILES CC(O)[C@]1(O)CC2=C(C(=O)c3c(c(O)c4cccc(O)c4c3O)C2=O)[C@@H](O[C@H]2C[C@H]([NH3+])[C@H](O)[C@H](C)O2)C1; InChIKey CDYRYENTNIIPRM-XELZYMDQSA-O

KEGG C12431; MetaCyc CPD-15736

Formed in:
- 13-Deoxycarminomycin => 13-Dihydrocarminomycin (rxn04523)
- NADPH + O2 + H+ + 13-Deoxycarminomycin => H2O + NADP + 13-Dihydrocarminomycin (rxn39756)
Consumed in:
- 13-Dihydrocarminomycin => 2 H+ + Carminomycin (rxn04524)
- NADPH + O2 + H+ + 13-Dihydrocarminomycin => 2 H2O + NADP + Carminomycin (rxn39757)
- S-Adenosyl-L-methionine + 13-Dihydrocarminomycin <=> S-Adenosyl-homocysteine + H+ + 13-Dihydrodaunorubicin (rxn44833)